Pathway: protoporphyrin-IX biosynthesis
Organism: Desulfovibrio desulfuricans (strain ATCC 27774 / DSM 6949 / MB)

Class: Porphyrin-containing compound metabolism

Sub-pathway: 5-aminolevulinate from L-glutamyl-tRNA(Glu)
Step 1 of 2: Glutamyl-tRNA reductase, gene hemA (Ddes_0959), UniProt B8IZD9, EC 1.2.1.70
  (S)-4-amino-5-oxopentanoate + tRNA(Glu) + NADP(+) = L-glutamyl-tRNA(Glu) + NADPH + H(+) [RHEA:12344]
  Function: Catalyzes the NADPH-dependent reduction of glutamyl-tRNA(Glu) to glutamate 1-semialdehyde (GSA).
  Evidence for the pathway: by sequence model
Step 2 of 2: Glutamate-1-semialdehyde 2,1-aminomutase, gene hemL (Ddes_2017), UniProt B8J3A3, EC 5.4.3.8
  (S)-4-amino-5-oxopentanoate = 5-aminolevulinate [RHEA:14265]
  Cofactors: pyridoxal 5'-phosphate
  Location: Cytoplasm
  Evidence for the pathway: by sequence model
